ASB9 (ankyrin repeat and SOCS box containing 9)
Signalling relations curated in SPIKE. Organism: Homo sapiens.

Interacts with: HIF1AN (IP) [PMID 16189514]; CKB (IP) [PMID 16189514]